EC 1.13.11.27: 4-hydroxyphenylpyruvate dioxygenase (BRENDA) (part 1 of 9)
Reaction: 4-hydroxyphenylpyruvate + O2 = homogentisate + CO2
Class: Oxidoreductases > Acting on single donors with incorporation of molecular oxygen (oxygenases) > With incorporation of two atoms of oxygen
Synonyms: 4-HPPD, 4-hydroxyphenylpyruvare dioxygenase, 4-hydroxyphenylpyruvate dioxygenase, 4-hydroxyphenylpyruvic acid dioxygenase, 4HPPD, At-HPPD, AtHPPD, AvHPPD-03, EC 1.14.2.2, EC 1.99.1.14, formerly, F Alloantigen, F protein, F-antigen homolog, HPD, hpdA, HPPD, HPPDase, Legiolysin, MsHPPD, oxygenase, 4-hydroxyphenylpyruvate di-, p-hydroxyphenyl pyruvate dioxygenase, p-hydroxyphenylpyruvate dioxygenase, p-hydroxyphenylpyruvate hydroxylase, p-hydroxyphenylpyruvate oxidase, p-hydroxyphenylpyruvic acid hydroxylase, p-hydroxyphenylpyruvic hydroxylase, p-hydroxyphenylpyruvic oxidase, PTO1369, Pt_Hpd, T-cell reactive protein, TF-AG, YS103B
BRENDA pathways: tyrosine metabolism
KEGG pathways: Phenylalanine metabolism; Tyrosine metabolism; Ubiquinone and other terpenoid-quinone biosynthesis
MetaCyc pathways: L-phenylalanine degradation IV (mammalian, via side chain); L-tyrosine degradation I; plastoquinol-9 biosynthesis I; vitamin E biosynthesis (tocopherols)

Protein:
- Sus scrofa, Homo sapiens, Pseudomonas sp., Pseudomonas sp. P.J. 874, Gallus gallus, Synechococcus elongatus PCC 7942 = FACHB-805, Echinochloa crus-galli, Bos taurus, Daucus carota, Canis lupus familiaris, Cavia porcellus, Didelphidae, Frog, Oncorhynchus mykiss, Oryctolagus cuniculus, Platyrrhini, Rattus norvegicus, Zea mays, Arabidopsis sp., Streptomyces avermitilis, Pseudomonas fluorescens, Arabidopsis thaliana, Sinorhizobium meliloti, Streptomyces coelicolor, Setaria faberi, Vitis vinifera x Vitis riparia, Vitis vinifera x Vitis vinifera, Paracoccidioides brasiliensis, Avena sativa, Pseudomonas fluorescens ATCC 13525, Ralstonia pickettii, Enterobacter sp., Vibrio splendidus, Amaranthus tuberculatus [Buckthal 1987, Lindstedt 1987a, Lindstedt 1987b, Fellmann 1987, Bradley 1986, Pascal 1985, Rundgren 1983, Evans 1983, Lindstedt 1982a, Lindstedt 1982b, Muehl 1982, Lin 2002, Lindblad 1977, Lindstedt 1977, Nakai 1975, Wada 1975, Garcia 1997, Abbott 1974, Fellman 1972, La Du 1956, Barta 1996, Forbes 1994, Ellis 1996, Aarenstrup 2002, Serre 1999]
- further papers [Garcia 2000, Ellis 1995, Garcia 1999, Kavana 2003, Borowski 2004, Neidig 2004, Fritze 2004, Johnson-Winters 2005, Purpero 2006, Loprasert 2007, Yang 2007, Grossmann 2007, Crowell 2008, Molchanov 2009, Battilana 2009, Shah 2011, Shah 2013, Raspail 2011, Bally 2011, Moran 2014, Kramer 2014, Wojcik 2014, Chiari 2015, Seo 2020, Singh 2018]
- further papers [Liang 2018, Hawkes 2019, Kohlhase 2018, Schindler 2019]
- 4-hydroxyphenylpyruvate dioxygenase of Pseudomonas fluroscens is cloned into Nicotiana tabacum (cv. PBD6) and into Glycine max (cv. Jack) and tobacco plastid transformants acquire a strong herbicide tolerance, performing better than nuclear transformants.; Pseudomonas fluorescens [Dufourmantel 2007]
- enzyme form 1, 2, and 3; Homo sapiens [Rundgren 1977a]
- enzyme form 3; Homo sapiens [Rundgren 1977b]
- expression in Escherichia coli; Streptomyces avermitilis [Johnson-Winters 2003]
- hog; Sus scrofa [Roche 1982]
- overexpression in Nicotiana tabacum; Hordeum vulgare [Falk 2003]
- subsp. salmonicida A0A6N4CSS6; Aeromonas salmonicida [Qiao 2019]
- A0A1S5V3J7; Medicago sativa [Jiang 2017]
- A0A291P182; Klebsiella pneumoniae [Singh 2018]
- A0A411SY43; Alcaligenes faecalis [Singh 2018]
- A0A6B9L0W0; Sphingobium sp. [Liu 2020]
- C7S313; Salvia miltiorrhiza [Xiao 2009]
- HPD (P32754); Homo sapiens [Lin 2013, Moran 2014, Salerno 2014, Xu 2014, Xu 2015, Garcia 2015, Huang 2021, Shan 2019, Ndikuryayo 2019, Feng 2020]
- Hpd (P32755); Rattus norvegicus [Neve 2003, Silva 2015]
- Hpd (P32755) (expression in Escherichia coli); Rattus norvegicus [Yang 2004]
- hpd (P80064); Pseudomonas fluorescens [He 2009]
- HPD (P93836); Arabidopsis thaliana [Yang 2004, Dayan 2009, Rocaboy-Faquet 2014, Moran 2014, Wang 2015a, Wang 2016, Silva 2015, Wang 2015b, Lin 2019a, BRENDA reference 764949, Fu 2019, Hawkes 2019, Schindler 2019, Lin 2019b]
- HPD (P93836) (expressed in Escherichia coli); Arabidopsis thaliana [Dayan 2007]
- HPD (P93836) (sequence of the cloned 4-hydroxyphenylpyruvate dioxygenase coincides with published 4-hydroxyphenylpyruvate dioxygenase-sequences from Arabidopsis thaliana to a nearly perfect identity match except for minor differences in the C-terminal parts of the cDNA.); Arabidopsis thaliana [Lederer 2005]
- hpd (Q53586); Streptomyces avermitilis, Streptomyces avermitilis ATCC 31267 [Brownlee 2004, Gunsior 2004, Moran 2014]
- hppd (A7BG64); Coptis japonica var. dissecta [Liang 2008]
- hppD (Q8EFK9); Shewanella oneidensis, Shewanella oneidensis MR-1 / ATCC 700550 [Turick 2009]
- O48604 (The alpha-tocophenol content is increased in leaves of the transgenic Nicotiana tabacum (tabacco) plants, whereas the transgenic tobacco seeds contain a significantly increased gamma-tocochromanol level. Overexpression of the barley 4-hydroxyphenylpyruvate dioxygenase gene in plastids of tobacco does not prove to be advantageous in comparison to transgenic tobacco plants expressing high 4-hydroxyphenylpyruvate dioxygenase level in the cytoplasma.); Hordeum vulgare [Falk 2005]
- Q09PG8; uncultured soil bacterium [Lee 2008]
- Q6KZ98; Picrophilus torridus, Picrophilus torridus DSM 9790 [Frick 2014]

Reaction and mechanism:
- 4-hydroxyphenylpyruvate + O2 = homogentisate + CO2 (The data of the rapid acid quench followd by HPLC product analysis, indicate that the homogenisate product is formed during one turnover, as the amount of product is equivalent to the enzyme-substrate complex at 191 ms.); Streptomyces avermitilis [Johnson-Winters 2005]
- 4-hydroxyphenylpyruvate + O2 = homogentisate + CO2 (addition of substrate and oxygen to the holoenzyme is formally random, holo-enzym in complex with substrate has a 3600-fold increase in oxygen reactivity); Streptomyces avermitilis [Johnson-Winters 2003]
- 4-hydroxyphenylpyruvate + O2 = homogentisate + CO2 (dioxygen reactivity and the common decarboxylation half reaction, and the hydroxylation half reaction, mechanisms, detailed overview); Paracoccidioides brasiliensis, Arabidopsis thaliana, Streptomyces avermitilis, Homo sapiens [Moran 2014]
- 4-hydroxyphenylpyruvate + O2 = homogentisate + CO2 (dioxygen reactivity and the common decarboxylation half reaction, and the hydroxylation half reaction, mechanisms, inhibitor-bound crystal structure, PDB ID 1CJX, analysis, detailed overview); Pseudomonas fluorescens [Moran 2014]
- 4-hydroxyphenylpyruvate + O2 = homogentisate + CO2 (direct involvement of the arene oxide intermediate to the reaction mechanism); Arabidopsis thaliana, Pseudomonas fluorescens, Daucus carota, Streptomyces avermitilis [Raspail 2011]
- 4-hydroxyphenylpyruvate + O2 = homogentisate + CO2 (enzyme form 3: ordered bi bi mechanism where 4-hydroxyphenylpyruvate is added prior to oxygen and CO2 released before homogentisate); Homo sapiens [Rundgren 1977b]
- 4-hydroxyphenylpyruvate + O2 = homogentisate + CO2 (evidence against participation of a quinol as a free intermediate); Bos taurus [Nakai 1975]
- 4-hydroxyphenylpyruvate + O2 = homogentisate + CO2 (in plants this enzyme activity is involved in two distinct metabolic processes, the biosynthesis of prenylquinones and the catabolism of tyrosine); Arabidopsis sp. [Garcia 1999]
- 4-hydroxyphenylpyruvate + O2 = homogentisate + CO2 (mechanism of oxygen binding and activation, structural relationship to other dioxygenases); Streptomyces avermitilis [Neidig 2004]
- 4-hydroxyphenylpyruvate + O2 = homogentisate + CO2 (mono-iso-ordered bi-bi mechanism with binding of 4-hydroxyphenylpyruvate before O2 and release of CO2 before homogentisate. A Theorell-Chance mechanism can not be excluded); Pseudomonas sp. [Rundgren 1983]
- 4-hydroxyphenylpyruvate + O2 = homogentisate + CO2 (rate-determining step in catalysis is a protein conformation change); Sus scrofa [Buckthal 1987]
- 4-hydroxyphenylpyruvate + O2 = homogentisate + CO2 (reaction mechanism, overview); Streptomyces avermitilis [Shah 2011, Shah 2013]
- 4-hydroxyphenylpyruvate + O2 = homogentisate + CO2 (reaction mechanism, quantum and molecular mechanics (QM/MM) combined with coupling techniques and molecular dynamics, overview); Rattus norvegicus, Arabidopsis thaliana [Silva 2015]
- 4-hydroxyphenylpyruvate + O2 = homogentisate + CO2 (reaction mechanism, quantum mechanics/molecular mechanics calculations and simulations, detailed overview); Pseudomonas fluorescens [Wojcik 2014]
- 4-hydroxyphenylpyruvate + O2 = homogentisate + CO2 (ternary enzyme-substrate complex is firstly decarboxylated to the iron(II)-peracid intermediate followed by heterolytic cleavage of the O-O bond yielding an iron(IV)-oxospecies. This attacks the aromatic ring in C1 position. The arene oxide has no catalytic relevance); Pseudomonas fluorescens [Borowski 2004]
- 4-hydroxyphenylpyruvate + O2 = homogentisate + CO2 (the C-terminal helix forms a gate for substrate access to the active site around a nonheme ferrous iron center); Arabidopsis thaliana [Fritze 2004]
- 4-hydroxyphenylpyruvate + O2 = homogentisate + CO2 (the C-terminal helix forms a gate for substrate access to the active site around a nonheme ferrous iron center, completely sequestering the active site from solvent); Zea mays [Fritze 2004]

References:
[Buckthal 1987] Buckthal, D.J.; Roche, P.A.; Moorehead, T.J.; Forbes, B.J.R.; Hamilton, G.A. 4-Hydroxyphenylpyruvate dioxygenase from pig liver (1987), Methods Enzymol., 142, 132-138.
[Lindstedt 1987a] Lindstedt, S.; Odelhoeg, B. 4-Hydroxyphenylpyruvate dioxygenase from human liver (1987), Methods Enzymol., 142, 139-142.
[Lindstedt 1987b] Lindstedt, S.; Odelhoeg, B. 4-Hydroxyphenylpyruvate dioxygenase from Pseudomonas (1987), Methods Enzymol., 142, 143-148.
[Fellmann 1987] Fellmann, J.H. 4-Hydroxyphenylpyruvate dioxygenase from avian liver (1987), Methods Enzymol., 142, 148-154.
[Bradley 1986] Bradley, F.C.; Lindstedt, S.; Lipscomb, J.D.; Que, L.; Lawrence, A.; Rundgren, M. 4-Hydroxyphenylpyruvate dioxygenase is an iron-tyrosinate protein (1986), J. Biol. Chem., 261, 11693-11698.
[Pascal 1985] Pascal, R.A.; Oliver, M.A.; Chen, Y.C.J. Alternate substrates and inhibitors of bacterial 4-hydroxyphenylpyruvate dioxygenase (1985), Biochemistry, 24, 3158-3165.
[Rundgren 1983] Rundgren, M. Some kinetic properties of 4-hydroxyphenylpyruvate dioxygenase from Pseudomonas sp. strain P.J. 874 (1983), Eur. J. Biochem., 133, 657-663.
[Evans 1983] Evans, P.J. A nonenzymic oxygen uptake and its implications in the assay of 4-hydroxyphenylpyruvate dioxygenase by an oxygen electrode (1983), Experientia, 39, 274-275.
[Lindstedt 1982a] Lindstedt, S.; Rundgren, M. Blue color, metal content, and substrate binding in 4-hydroxyphenylpyruvate dioxygenase from Pseudomonas sp. strain P. J. 874 (1982), J. Biol. Chem., 257, 11922-11931.
[Lindstedt 1982b] Lindstedt, S.; Rundgren, M. Inhibition of 4-hydroxyphenylpyruvate dioxygenase from Pseudomonas sp. strain P.J. 874 the enol tautomer of the substrate (1982), Biochim. Biophys. Acta, 704, 66-74.
[Roche 1982] Roche, P.A.; Moorehead, T.J.; Hamilton, G.A. Purification and properties of hog liver 4-hydroxyphenylpyruvate dioxygenase (1982), Arch. Biochem. Biophys., 216, 62-73.
[Muehl 1982] Muehl, H.; Loeffelhardt, W. 4-Hydroxyphenylpyruvate dioxygenase is bound to thylakoid membranes from the cyanobacterium Anacystis nidulans (1982), FEMS Microbiol. Lett., 13, 9-12.
[Lin 2002] Lin, Y.L.; Huang, J.L.; Wu, C.S.; Liu, H.G.; Yang, D.Y. Design, synthesis, and evaluation of postulated transient intermediate and substrate analogues as inhibitors of 4-hydroxyphenylpyruvate dioxygenase (2002), Bioorg. Med. Chem. Lett., 12, 1709-1713.
[Lindblad 1977] Lindblad, B.; Lindstedt, G.; Lindstedt, S.; Rundgren, M. Purification and some properties of human 4-hydroxyphenylpyruvate dioxygenase (I) (1977), J. Biol. Chem., 252, 5073-5084.
[Rundgren 1977a] Rundgren, M. Multiple forms of human 4-hydroxyphenylpyruvate dioxygenase (II) (1977), J. Biol. Chem., 252, 5085-5093.
[Rundgren 1977b] Rundgren, M. Steady state kinetics of 4-hydroxyphenylpyruvate dioxygenase from human liver (III) (1977), J. Biol. Chem., 252, 5094-5099.
[Lindstedt 1977] Lindstedt, S.; Odelhoeg, B.; Rundgren, M. Purification and some properties of 4-hydroxyphenylpyruvate dioxygenase from Pseudomonas sp. P. J. 874 (1977), Biochemistry, 16, 3369-3377.
[Nakai 1975] Nakai, C.; Nozaki, M.; Hayaishi, O. Studies on a possible reaction intermediate of p-hydroxyphenylpyruvate dioxygenase (1975), Biochem. Biophys. Res. Commun., 67, 590-595.
[Wada 1975] Wada, G.H.; Fellman, J.H.; Fujita, T.S.; Roth, E.S. Purification and properties of avian liver p-hydroxyphenylpyruvate hydroxylase (1975), J. Biol. Chem., 250, 6720-6726.
[Garcia 1997] Garcia, I.; Rodgers, M.; Lenne, C.; Rolland, A.; Sailland, A.; Matringe, M. Subcellular localization and purification of a p-hydroxyphenylpyruvate dioxygenase from cultured carrot cells and characterization of the corresponding cDNA (1997), Biochem. J., 325, 761-769.
[Abbott 1974] Abbott, M.T.; Udenfriend, S. alpha-Ketoglutarate-coupled dioxygenases (1974), Mol. Mech. Oxygen Activ. (Hayaishi, O., ed.) Academic Press, New York, , 167-214.
[Fellman 1972] Fellman, J.H.; Fujita, T.S.; Roth, E.S. Assay, properties and tissue distribution of p-hydroxyphenylpyruvate hydroxylase (1972), Biochim. Biophys. Acta, 284, 90-100.
[La Du 1956] La Du, B.N.; Zannoni, V.G. The tyrosine oxidation system of liver (1956), J. Biol. Chem., 219, 273-281.
[Barta 1996] Barta, I.C.; Boeger, P. Purification and characterization of 4-hydroxyphenylpyruvate dioxygenase from maize (1996), Pestic. Sci., 48, 109-116.
[Forbes 1994] Forbes, B.J.R.; Hamilton, G.A. Mechanism and mechanism-based inactivation of 4-hydroxyphenylpyruvate dioxygenase (1994), Bioorg. Chem., 22, 343-361.
[Ellis 1996] Ellis, M.K.; Whitfield, A.C.; Gowans, L.A.; Auton, T.R.; Provan, W.M.; Lock, E.A.; Lee, D.L.; Smith, L.L. Characterization of the interaction of 2-[2-nitro-4-(trifluoromethyl)benzoyl]-4,4,6,6-tetramethylcyclohexane-1,3,5-trione with rat hepatic 4-hydroxyphenylpyruvate dioxygenase (1996), Chem. Res. Toxicol., 9, 24-27.
[Aarenstrup 2002] Aarenstrup, L.; Falch, A.M.; Jakobsen, K.K.; Neve, S.; Henriksen, L.L.; Tommerup, N.; Leffers, H.; Kristiansen, K. Expression and post-translational modification of human 4-hydroxy-phenylpyruvate dioxygenase (2002), Cell Biol. Int., 26, 615-625.
[Serre 1999] Serre, L.; Sailland, A.; Sy, D.; Boudec, P.; Rolland, A.; Pebay-Peyroula, E.; Cohen-Addad, C. Crystal structure of Pseudomonas fluorescens 4-hydroxyphenylpyruvate dioxygenase: an enzyme involved in the tyrosine degradation pathway (1999), Structure Fold. Des., 7, 977-988.
[Garcia 2000] Garcia, I.; Job, D.; Matringe, M. Inhibition of p-hydroxyphenylpyruvate dioxygenase by the diketonitrile of isoxaflutole: A case of half-site reactivity (2000), Biochemistry, 39, 7501-7507.
[Ellis 1995] Ellis, M.K.; Whitfield, A.C.; Gowans, L.A.; Auton, T.R.; Provan, W.M.; Lock, E.A.; Smith, L.L. Inhibition of 4-hydroxyphenylpyruvate dioxygenase by 2-(2-nitro-4-trifluoromethylbenzoyl)-cyclohexane-1,3-dione and 2-(2-chloro-4-methanesulfonylbenzoyl)-cyclohexane-1,3-dione (1995), Toxicol. Appl. Pharmacol., 133, 12-19.
[Garcia 1999] Garcia, I.; Rodgers, M.; Pepin, R.; Hsieh, T.F.; Matringe, M. Characterization and subcellular compartmentation of recombinant 4-hydroxyphenylpyruvate dioxygenase from Arabidopsis in transgenic tobacco (1999), Plant Physiol., 119, 1507-1516.
[Kavana 2003] Kavana, M.; Moran, G.R. Interaction of (4-hydroxyphenyl)pyruvate dioxygenase with the specific inhibitor 2-[2-nitro-4-(trifluoromethyl)benzoyl]-1,3-cyclohexanedione (2003), Biochemistry, 42, 10238-10245.
[Johnson-Winters 2003] Johnson-Winters, K.; Purpero, V.M.; Kavana, M.; Nelson, T.; Moran, G.R. (4-Hydroxyphenyl)pyruvate dioxygenase from Streptomyces avermitilis: the basis for ordered substrate addition (2003), Biochemistry, 42, 2072-2080.
[Yang 2004] Yang, C.; Pflugrath, J.W.; Camper, D.L.; Foster, M.L.; Pernich, D.J.; Walsh, T.A. Structural basis for herbicidal inhibitor selectivity revealed by comparison of crystal structures of plant and mammalian 4-hydroxyphenylpyruvate dioxygenases (2004), Biochemistry, 43, 10414-10423.
[Borowski 2004] Borowski, T.; Bassan, A.; Siegbahn, P.E. 4-Hydroxyphenylpyruvate dioxygenase: a hybrid density functional study of the catalytic reaction mechanism (2004), Biochemistry, 43, 12331-12342.
[Brownlee 2004] Brownlee, J.M.; Johnson-Winters, K.; Harrison, D.H.; Moran, G.R. Structure of the ferrous form of (4-hydroxyphenyl)pyruvate dioxygenase from Streptomyces avermitilis in complex with the therapeutic herbicide, NTBC (2004), Biochemistry, 43, 6370-6377.
[Gunsior 2004] Gunsior, M.; Ravel, J.; Challis, G.L.; Townsend, C.A. Engineering p-hydroxyphenylpyruvate dioxygenase to a p-hydroxymandelate synthase and Evidence for the proposed benzene oxide intermediate in homogentisate formation (2004), Biochemistry, 43, 663-674.
[Neve 2003] Neve, S.; Aarenstrup, L.; Tornehave, D.; Rahbek-Nielsen, H.; Corydon, T.J.; Roepstorff, P.; Kristiansen, K. Tissue distribution, intracellular localization and proteolytic processing of rat 4-hydroxyphenylpyruvate dioxygenase (2003), Cell Biol. Int., 27, 611-624.
[Falk 2003] Falk, J.; Andersen, G.; Kernebeck, B.; Krupinska, K. Constitutive overexpression of barley 4-hydroxyphenylpyruvate dioxygenase in tobacco results in elevation of the vitamin E content in seeds but not in leaves (2003), FEBS Lett., 540, 35-40.
[Neidig 2004] Neidig, M.L.; Kavana, M.; Moran, G.R.; Solomon, E.I. CD and MCD studies of the non-heme ferrous active site in (4-hydroxyphenyl)pyruvate dioxygenase: correlation between oxygen activation in the extradiol and alpha-KG-dependent dioxygenases (2004), J. Am. Chem. Soc., 126, 4486-4487.
[Fritze 2004] Fritze, I.M.; Linden, L.; Freigang, J.; Auerbach, G.; Huber, R.; Steinbacher, S. The crystal structures of Zea mays and Arabidopsis 4-hydroxyphenylpyruvate dioxygenase (2004), Plant Physiol., 134, 1388-1400.
[Johnson-Winters 2005] Johnson-Winters, K.; Purpero, V.M.; Kavana, M.; Moran, G.R. Accumulation of multiple intermediates in the catalytic cycle of (4-hydroxyphenyl)pyruvate dioxygenase from Streptomyces avermitilis (2005), Biochemistry, 44, 7189-7199.
[Purpero 2006] Purpero, V.M.; Moran, G.R. Catalytic, noncatalytic, and inhibitory phenomena: kinetic analysis of (4-hydroxyphenyl)pyruvate dioxygenase from Arabidopsis thaliana (2006), Biochemistry, 45, 6044-6055.
[Falk 2005] Falk, J.; Brosch, M.; Schaefer, A.; Braun, S.; Krupinska, K. Characterization of transplastomic tobacco plants with a plastid localized barley 4-hydroxyphenylpyruvate dioxygenase (2005), J. Plant Physiol., 162, 738-742.
[Dufourmantel 2007] Dufourmantel, N.; Dubald, M.; Matringe, M.; Canard, H.; Garcon, F.; Job, C.; Kay, E.; Wisniewski, J.P.; Ferullo, J.M.; Pelissier, B.; Sailland, A.; Tissot, G. Generation and characterization of soybean and marker-free tobacco plastid transformants over-expressing a bacterial 4-hydroxyphenylpyruvate dioxygenase which provides strong herbicide tolerance (2007), Plant Biotechnol. J., 5, 118-133.
[Lederer 2005] Lederer, B.; Boeger, P. Recombinant p-hydroxyphenylpyruvate dioxygenase of high activity (2005), Z. Naturforsch. C, 60, 549-556.
[Lee 2008] Lee, C.M.; Yeo, Y.S.; Lee, J.H.; Kim, S.J.; Kim, J.B.; Han, N.S.; Koo, B.S.; Yoon, S.H. Identification of a novel 4-hydroxyphenylpyruvate dioxygenase from the soil metagenome (2008), Biochem. Biophys. Res. Commun., 370, 322-326.
[Loprasert 2007] Loprasert, S.; Whangsuk, W.; Dubbs, J.M.; Sallabhan, R.; Somsongkul, K.; Mongkolsuk, S. HpdR is a transcriptional activator of Sinorhizobium meliloti hpdA, which encodes a herbicide-targeted 4-hydroxyphenylpyruvate dioxygenase (2007), J. Bacteriol., 189, 3660-3664.
[Yang 2007] Yang, H.; Wang, L.; Xie, Z.; Tian, Y.; Liu, G.; Tan, H. The tyrosine degradation gene hppD is transcriptionally activated by HpdA and repressed by HpdR in Streptomyces coelicolor, while hpdA is negatively autoregulated and repressed by HpdR (2007), Mol. Microbiol., 65, 1064-1077.
[Grossmann 2007] Grossmann, K.; Ehrhardt, T. On the mechanism of action and selectivity of the corn herbicide topramezone: a new inhibitor of 4-hydroxyphenylpyruvate dioxygenase (2007), Pest Manag. Sci., 63, 429-439.
[Dayan 2007] Dayan, F.E.; Duke, S.O.; Sauldubois, A.; Singh, N.; McCurdy, C.; Cantrell, C. p-Hydroxyphenylpyruvate dioxygenase is a herbicidal target site for beta-triketones from Leptospermum scoparium (2007), Phytochemistry, 68, 2004-2014.
[Crowell 2008] Crowell, E.F.; McGrath, J.M.; Douches, D.S. Accumulation of vitamin E in potato (Solanum tuberosum) tubers (2008), Transgenic Res., 17, 205-217.
[Molchanov 2009] Molchanov, S.; Gryff-Keller, A. Inhibition of 4-hydroxyphenylpyruvate dioxygenase by 2-[2-nitro-4-(trifluoromethyl)benzoyl]-1,3-cyclohexanedione (2009), Acta Biochim. Pol., 56, 447-454.
[Liang 2008] Liang, Y.; Minami, H.; Sato, F. Isolation of herbicide-resistant 4-hydroxyphenylpyruvate dioxygenase from cultured Coptis japonica cells (2008), Biosci. Biotechnol. Biochem., 72, 3059-3062.
[He 2009] He, P.; Moran, G.R. We two alone will sing: the two-substrate alpha-keto acid-dependent oxygenases (2009), Curr. Opin. Chem. Biol., 13, 436-443.
[Turick 2009] Turick, C.E.; Beliaev, A.S.; Zakrajsek, B.A.; Reardon, C.L.; Lowy, D.A.; Poppy, T.E.; Maloney, A.; Ekechukwu, A.A. The role of 4-hydroxyphenylpyruvate dioxygenase in enhancement of solid-phase electron transfer by Shewanella oneidensis MR-1 (2009), FEMS Microbiol. Ecol., 68, 223-225.
[Dayan 2009] Dayan, F.E.; Singh, N.; McCurdy, C.R.; Godfrey, C.A.; Larsen, L.; Weavers, R.T.; Van Klink, J.W.; Perry, N.B. Beta-triketone inhibitors of plant p-hydroxyphenylpyruvate dioxygenase: modeling and comparative molecular field analysis of their interactions (2009), J. Agric. Food Chem., 57, 5194-5200.
[Xiao 2009] Xiao, Y.; Di, P.; Chen, J.; Liu, Y.; Chen, W.; Zhang, L. Characterization and expression profiling of 4-hydroxyphenylpyruvate dioxygenase gene (Smhppd) from Salvia miltiorrhiza hairy root cultures (2009), Mol. Biol. Rep., 36, 2019-2029.
[Battilana 2009] Battilana, J.; Costantini, L.; Emanuelli, F.; Sevini, F.; Segala, C.; Moser, S.; Velasco, R.; Versini, G.; Stella Grando, M. The 1-deoxy-D: -xylulose 5-phosphate synthase gene co-localizes with a major QTL affecting monoterpene content in grapevine (2009), Theor. Appl. Genet., 118, 653-669.
[Shah 2011] Shah, D.D.; Conrad, J.A.; Heinz, B.; Brownlee, J.M.; Moran, G.R. Evidence for the mechanism of hydroxylation by 4-hydroxyphenylpyruvate dioxygenase and hydroxymandelate synthase from intermediate partitioning in active site variants (2011), Biochemistry, 50, 7694-7704.
[Shah 2013] Shah, D.; Conrad, J.; Moran, G. Intermediate partitioning kinetic isotope effects for the NIH shift of 4-hydroxyphenylpyruvate dioxygenase and the hydroxylation reaction of hydroxymandelate synthase reveal mechanistic complexity (2013), Biochemistry, 52, 6097-6107.
[Raspail 2011] Raspail, C.; Graindorge, M.; Moreau, Y.; Crouzy, S.; Lefebvre, B.; Robin, A.Y.; Dumas, R.; Matringe, M. 4-hydroxyphenylpyruvate dioxygenase catalysis: identification of catalytic residues and production of a hydroxylated intermediate shared with a structurally unrelated enzyme (2011), J. Biol. Chem., 286, 26061-26070.
[Lin 2013] Lin, J.F.; Sheih, Y.L.; Chang, T.C.; Chang, N.Y.; Chang, C.W.; Shen, C.P.; Lee, H.J. The interactions in the carboxyl terminus of human 4-hydroxyphenylpyruvate dioxygenase are critical to mediate the conformation of the final helix and the tail to shield the active site for catalysis (2013), PLoS ONE, 8, e69733.
[Frick 2014] Frick, E.; Spatzal, T.; Gerhardt, S.; Krämer, A.; Einsle, O.; Hüttel, W. Structural and functional characterization of 4-hydroxyphenylpyruvate dioxygenase from the thermoacidophilic archaeon Picrophilus torridus (2014), Extremophiles, 18, 641-651.
[Bally 2011] Bally, J.; Job, C.; Belghazi, M.; Job, D. Metabolic adaptation in transplastomic plants massively accumulating recombinant proteins (2011), PLoS ONE, 6, e25289.
[Rocaboy-Faquet 2014] Rocaboy-Faquet, E.; Noguer, T.; Romdhane, S.; Bertrand, C.; Dayan, F.E.; Barthelmebs, L. Novel bacterial bioassay for a high-throughput screening of 4-hydroxyphenylpyruvate dioxygenase inhibitors (2014), Appl. Microbiol. Biotechnol., 98, 7243-7252 .
[Moran 2014] Moran, G. 4-Hydroxyphenylpyruvate dioxygenase and hydroxymandelate synthase exemplars of the alpha-keto acid dependent oxygenases (2014), Arch. Biochem. Biophys., 544, 58-68 .
[Salerno 2014] Salerno, C.; Zicari, A.; Mari, E.; D'Eufemia, P. Scavenging properties of neutrophil 4-hydroxyphenylpyruvate dioxygenase are based on a hypothesis that does not stand up to scrutiny (2014), Biomed. Pharmacother., 68, 1045-1048 .
[Xu 2014] Xu, Y.L.; Lin, H.Y.; Cao, R.J.; Ming, Z.Z.; Yang, W.C.; Yang, G.F. Pyrazolone-quinazolone hybrids a novel class of human 4-hydroxyphenylpyruvate dioxygenase inhibitors (2014), Bioorg. Med. Chem., 22, 5194-5211 .
[Xu 2015] Xu, Y.L.; Lin, H.Y.; Ruan, X.; Yang, S.G.; Hao, G.F.; Yang, W.C.; Yang, G.F. Synthesis and bioevaluation of pyrazole-benzimidazolone hybrids as novel human 4-hydroxyphenylpyruvate dioxygenase inhibitors (2015), Eur. J. Med. Chem., 92, 427-438 .
[Garcia 2015] Garcia, P.; Moreau, A.; Ierich, J.; Vig, A.; Higa, A.; Oliveira, G.; Abdalla, F.; Hausen, M.; Leite, F. A nanobiosensor based on 4-hydroxyphenylpyruvate dioxygenase enzyme for mesotrione detection (2015), IEEE Sens. J., 15, 2106-2113 .
[Kramer 2014] Kramer, C.M.; Launis, K.L.; Traber, M.G.; Ward, D.P. Vitamin E levels in soybean (Glycine max (L.) Merr.) expressing a p-hydroxyphenylpyruvate gene from oat (Avena sativa L.) (2014), J. Agric. Food Chem., 62, 3453-3457 .
[Wang 2015a] Wang, D.W.; Lin, H.Y.; Cao, R.J.; Chen, T.; Wu, F.X.; Hao, G.F.; Chen, Q.; Yang, W.C.; Yang, G.F. Synthesis and herbicidal activity of triketone-quinoline hybrids as novel 4-hydroxyphenylpyruvate dioxygenase inhibitors (2015), J. Agric. Food Chem., 63, 5587-5596 .
[Wang 2016] Wang, D.W.; Lin, H.Y.; He, B.; Wu, F.X.; Chen, T.; Chen, Q.; Yang, W.C.; Yang, G.F. An efficient one-pot synthesis of 2-(aryloxyacetyl)cyclohexane-1,3-diones as herbicidal 4-hydroxyphenylpyruvate dioxygenase inhibitors (2016), J. Agric. Food Chem., 64, 8986-8993 .
[Wojcik 2014] Wojcik, A.; Broclawik, E.; Siegbahn, P.E.; Lundberg, M.; Moran, G.; Borowski, T. Role of substrate positioning in the catalytic reaction of 4-hydroxyphenylpyruvate dioxygenase - a QM/MM study (2014), J. Am. Chem. Soc., 136, 14472-14485 .
[Silva 2015] Silva, T.; Dos Santos Pires, M.; De Castro, A.; Da Cunha, E.; Caetano, M.; Ramalho, T. Molecular insight into the inhibition mechanism of plant and rat 4-hydroxyphenylpyruvate dioxygenase by molecular docking and DFT calculations (2015), Med. Chem. Res., 24, 3958-3971 .
[Wang 2015b] Wang, D.W.; Lin, H.Y.; Cao, R.J.; Ming, Z.Z.; Chen, T.; Hao, G.F.; Yang, W.C.; Yang, G.F. Design, synthesis and herbicidal activity of novel quinazoline-2,4-diones as 4-hydroxyphenylpyruvate dioxygenase inhibitors (2015), Pest Manag. Sci., 71, 1122-1132 .
[Chiari 2015] Chiari, M.E.; Tosoni, L.; Joray, M.B.; Diaz Napal, G.N.; Palacios, S.M.; Ruiz, G.M.; Vera, D.M.; Carpinella, M.C. The inhibitory activity of plants from central Argentina on p-hydroxyphenylpyruvate dioxygenase. Isolation and mechanism of inhibition of a flavanone from Flourensia oolepis (2015), Planta Med., 81, 1382-1391 .
[Jiang 2017] Jiang, J.; Chen, Z.; Ban, L.; Wu, Y.; Huang, J.; Chu, J.; Fang, S.; Wang, Z.; Gao, H.; Wang, X. p-Hydroxyphenylpyruvate dioxygenase from Medicago sativa is involved in vitamin E biosynthesis and abscisic acid-mediated seed germination (2017), Sci. Rep., 7, 40625 .
[Qiao 2019] Qiao, Y.; Wang, J.; Wang, H.; Chai, B.; Rao, C.; Chen, X.; Du, S. 4-Hydroxyphenylpyruvate dioxygenase thermolability is responsible for temperature-dependent melanogenesis in Aeromonas salmonicida subsp. salmonicida (2019), Appl. Environ. Microbiol., 85, e01926 .
[Seo 2020] Seo, D.; Choi, K. Heterologous production of pyomelanin biopolymer using 4-hydroxyphenylpyruvate dioxygenase isolated from Ralstonia pickettii in Escherichia coli (2020), Biochem. Eng. J., 157, 107548 .
[Huang 2021] Huang, C.W.; Hwang, C.C.; Chang, Y.L.; Liu, J.T.; Wu, S.P.; Huang, K.L.; Huang, W.M.; Lee, H.J. Functional role of residues involved in substrate binding of human 4-hydroxyphenylpyruvate dioxygenase (2021), Biochem. J., 478, 2201-2215 .
[Shan 2019] Shan, C.; Lu, Z.; Li, Z.; Sheng, H.; Fan, J.; Qi, Q.; Liu, S.; Zhang, S. 4-Hydroxyphenylpyruvate dioxygenase promotes lung cancer growth via pentose phosphate pathway (PPP) flux mediated by LKB1-AMPK/HDAC10/G6PD axis (2019), Cell Death Dis., 10, 525 .
[Ndikuryayo 2019] Ndikuryayo, F.; Kang, W.M.; Wu, F.X.; Yang, W.C.; Yang, G.F. Hydrophobicity-oriented drug design (HODD) of new human 4-hydroxyphenylpyruvate dioxygenase inhibitors (2019), Eur. J. Med. Chem., 166, 22-31 .
[Lin 2019a] Lin, H.Y.; Yang, J.F.; Wang, D.W.; Hao, G.F.; Dong, J.Q.; Wang, Y.X.; Yang, W.C.; Wu, J.W.; Zhan, C.G.; Yang, G.F. Molecular insights into the mechanism of 4-hydroxyphenylpyruvate dioxygenase inhibition enzyme kinetics, X-ray crystallography and computational simulations (2019), FEBS J., 286, 975-990 .
[Singh 2018] Singh, D.; Kumar, J.; Kumar, A. Isolation of pyomelanin from bacteria and evidences showing its synthesis by 4-hydroxyphenylpyruvate dioxygenase enzyme encoded by hppD gene (2018), Int. J. Biol. Macromol., 119, 864-873 .
[BRENDA reference 764949] BRENDA reference 764949 
[Fu 2019] Fu, Y.; Zhang, D.; Zhang, S.Q.; Liu, Y.X.; Guo, Y.Y.; Wang, M.X.; Gao, S.; Zhao, L.X.; Ye, F. Discovery of N-aroyl diketone/triketone derivatives as novel 4-hydroxyphenylpyruvate dioxygenase inhibiting-based herbicides (2019), J. Agric. Food Chem., 67, 11839-11847 .
[Liu 2020] Liu, B.; Peng, Q.; Sheng, M.; Ni, H.; Xiao, X.; Tao, Q.; He, Q.; He, J. Isolation and characterization of a topramezone-resistant 4-hydroxyphenylpyruvate dioxygenase from Sphingobium sp. TPM-19 (2020), J. Agric. Food Chem., 68, 1022-1029 .
[Feng 2020] Feng, A.N.; Huang, C.W.; Lin, C.H.; Chang, Y.L.; Ni, M.Y.; Lee, H.J. Role of the N-terminus in human 4-hydroxyphenylpyruvate dioxygenase activity (2020), J. Biochem., 167, 315-322 .
[Liang 2018] Liang, W.; Zhang, W.; Shao, Y.; Zhao, X.; Li, C. Dual functions of a 4-hydroxyphenylpyruvate dioxygenase for Vibrio splendidus survival and infection (2018), Microb. Pathog., 120, 47-54 .
[Hawkes 2019] Hawkes, T.R.; Langford, M.P.; Viner, R.; Blain, R.E.; Callaghan, F.M.; Mackay, E.A.; Hogg, B.V.; Singh, S.; Dale, R.P. Characterization of 4-hydroxyphenylpyruvate dioxygenases, inhibition by herbicides and engineering for herbicide tolerance in crops (2019), Pestic. Biochem. Physiol., 156, 9-28 .
[Kohlhase 2018] Kohlhase, D.R.; Edwards, J.W.; Owen, M.D.K. Inheritance of 4-hydroxyphenylpyruvate dioxygenase inhibitor herbicide resistance in an Amaranthus tuberculatus population from Iowa, USA (2018), Plant Sci., 274, 360-368 .
[Schindler 2019] Schindler, C.E.M.; Hollenbach, E.; Mietzner, T.; Schleifer, K.J.; Zacharias, M. Free energy calculations elucidate substrate binding, gating mechanism, and tolerance-promoting mutations in herbicide target 4-hydroxyphenylpyruvate dioxygenase (2019), Protein Sci., 28, 1048-1058 .
[Lin 2019b] Lin, H.; Chen, X.; Chen, J.; Wang, D.; Wu, F.; Lin, S.; Zhan, C.; Wu, J.; Yang, W.; Yang, G. Crystal structure of 4-hydroxyphenylpyruvate dioxygenase in complex with substrate reveals a new starting point for herbicide discovery (2019), Research (Wash. D.C.), 2019, 2602414 .